Trypsin inhibition leading to pancreatic acinar cell tumors
Adverse outcome pathway 316, AOP-Wiki. Short name: TI-induced AC tumors
OECD status: Under Development

Abstract:
Pancreatic exocrine secretion is controlled mainly by the gastrointestinal hormone cholecystokinin (CCK), which is secreted by CCK-producing I cells located in the mucosa of the small intestine. Once the contents in the stomach is transported to the small intestine, I cells are stimulated to release CCK into the bloodstream. Several mechanisms to stimulate CCK release are involved.
In rats, pancreatic acinar cells secrete monitor peptide (MP) into the intestinal lumen as a pancreatic soluble trypsin inhibitor (TI). MP stimulates I cells to release CCK into the bloodstream through their surface MP receptors. Then, the increased blood concentration of CCK induces pancreatic exocrine secretion. When fasting, trypsin–MP complexes are formed to decrease the level of free MP in the small intestinal lumen; thereafter, CCK release is suppressed. Meanwhile, upon feeding, partially ingested proteins in the diet consume trypsin to increase the luminal concentration of free MP followed by stimulation of CCK release.
When soybean powder (raw soya flour) containing trypsin inhibitory molecules or TIs such as camostat are given to rats, the intestinal concentration of free MP is increased due to trypsin–TI complex formation. Then, intestinal I cells are stimulated to release CCK. The resulting increased blood level of CCK stimulates pancreatic exocrine secretion of MP, which induces further CCK release via a positive feedback loop. A sustained increase in the CCK level might induce pancreatic hypertrophy and hyperplasia and ultimately result in acinar cell tumor formation.
This increased blood CCK level induced by trypsin inhibition may also occur in humans and other mammalian species including rats. Luminal CCK-releasing factors (LCRFs) are trypsin-sensitive peptides secreted from small intestinal mucosa that stimulate CCK release by intestinal I cells. Luminal levels of LCRFs are increased after TI ingestion; however, the resultant increase in CCK levels does not stimulate further release of LCRFs, in contrast to MP.
Species differences in CCK-mediated stimulation of pancreatic enzyme secretion have been described in rats and humans. In rats, CCK stimulates pancreatic exocrine secretion and/or proliferation directly via CCK1 receptors expressed on acinar cell surfaces or indirectly via vagal afferent nerves expressing CCK1 receptors, especially at physiological blood CCK concentrations. In contrast to rats, the secretory function of human pancreatic acinar cells is indirectly innervated by vagal afferent nerves expressing CCK1 receptors; however, CCK receptors (mainly CCK2 receptors) expressed on human acinar cell surfaces are not involved in both exocrine secretion and proliferation. These findings suggest that, in humans, innervation of acinar cells in response to elevated CCK blood levels affects mainly secretory functions, with less of an effect on cell proliferation, although the effects of vagal stimulation on acinar cell proliferation are still unclear.
In conclusion, long-term administration of TIs induces pancreatic acinar cell tumors in rats. The main factor contributing to carcinogenesis is a sustained increase in plasma CCK levels mediated by an increased luminal concentration of trypsin-sensitive MP. The risk of trypsin inhibition-induced pancreatic tumors in humans seems to be low or equivocal because of the following reasons:
- MP, a pancreatic soluble TI that protects against auto-injury induced by trypsin, stimulates CCK release and thereby pancreatic exocrine secretions containing MP, via a positive feedback loop, in rats only.
- An increased CCK level directly stimulates pancreatic acinar cells to proliferate via surface CCK1 receptors in rats but not in humans. It is still unclear whether vagal stimulation of acinar cells promotes proliferation of acinar cells.

Events in order:
1. Molecular initiating event: Trypsin inhibition [molecular level]
2. Key event: Increased intestinal monitor peptide level [organ level]
3. Key event: Increased blood CCK level [organ level]
4. Key event: Increased exocrine secretion from pancreatic acinar cells [cellular level]
5. Key event: Acinar cell proliferation [cellular level]
6. Adverse outcome: Pancreatic acinar cell tumors [molecular level]

Causal links:
- Trypsin inhibition -> Increased intestinal monitor peptide level (adjacent, evidence moderate, quantitative understanding low)
- Increased intestinal monitor peptide level -> Increased blood CCK level (adjacent, evidence high, quantitative understanding moderate)
- Increased blood CCK level -> Increased exocrine secretion from pancreatic acinar cells (adjacent, evidence high, quantitative understanding high)
- Increased exocrine secretion from pancreatic acinar cells -> Acinar cell proliferation (adjacent, evidence high, quantitative understanding moderate)
- Acinar cell proliferation -> Pancreatic acinar cell tumors (adjacent, evidence high, quantitative understanding high)

Taxa (evidence): Homo sapiens (low), Macaca fascicularis (low), Rattus norvegicus (high), Mus musculus (moderate)
Life stages: All life stages (high)
Sex: Mixed (high)

Background:
Raw soy flour and purified trypsin inhibitors (TI) cause pancreatic hypertrophy and hyperplasia in some mammalian species, and prolonged treatment with high levels of TI contained in raw soy induced pancreatic nodular hyperplasia and acinar cell adenoma [Rackis JJ, 1965; McGuinness EE et al, 1984; McGuinness EE et al, 1980; McGuinness EE et al, 1985; McGuinness EE and Wormsley KG, 1986; Gumbmann MR et al, 1986]. TI also promoted nodular hyperplasia and tumor formation in rats treated with low levels of pancreatic carcinogens such as azaserine [McGuinness EE et al, 1984; McGuinness EE et al, 1987; Lhoste EF et al, 1988]. These findings question the safety of TI-containing plant foods, and many different studies and reviews have been published to date. The important factors for TI-induced pancreatic acinar cell tumors seem to be a high level of CCK release and CCK-stimulated acinar cell proliferation. In the present AOP, the pathway progressing from trypsin inhibition to pancreatic acinar cell tumor formation is considered from the viewpoints of such key factors.

Evidence for chemical initiation (Trypsin inhibition):
TBD

Overall assessment:
Long-term treatment with trypsin inhibitors (TIs) such as raw soya flour (RSF) in rats increases the incidence of pancreatic acinar cell tumors [McGuinness EE et al, 1984; Gumbmann MR et al, 1986; McGuinness EE et al, 1987; Woutersen RA et al, 1991]. The causative factors for tumorigenesis are a TI-induced increase in cholecystokinin (CCK) release from small intestinal I cells into the blood and direct stimulation of acinar cell proliferation via surface CCK1 receptors [Watanapa P and Williamson RC, 1993].
Differences in these tumor risk factors between rodents and humans are described below.
In rats, trypsin-sensitive monitor peptide (MP), a pancreatic soluble TI (PSTI) found in pancreatic juice that protects against the auto-injury induced by trypsin [Iwai K et al, 1987; Iwai K et al, 1988; Tsuzuki S et al, 1991; Tsuzuki S et al, 1992], plays a major role in stimulating pancreatic exocrine secretion via CCK release [Miyasaka K et al, 1989; Fushiki T et al, 1989; Miyasaka K and Funakoshi A, 1998]. TIs increase the luminal concentration of MP to stimulate CCK release, which in turn increases the MP level as well as pancreatic enzyme secretion via positive regulation. Moreover, repeated injection of CCK into rats increased the level of MP mRNA in the pancreas [Tsuzuki S et al, 1992]. Therefore, the TI-induced increase in CCK release seems to be robust in rodents compared with other species.
On the other hand, in humans, PSTIs do not directly stimulate CCK release [Miyasaka K et al, 1989]. Furthermore, other trypsin-sensitive CCK-releasing peptides (luminal CCK-releasing factors, LCRFs) secreted by intestinal mucosal cells are found in multiple species including rodents and humans [Spannagel AW et al, 1996; Herzig KH et al, 1996; Tarasova N et al, 1997; Li Y et al, 2000; Owyang C, 1999; Wang Y et al, 2002]. TIs increase luminal concentrations of LCRFs, which stimulate CCK release; however, the increase might be mild compared with that induced by MP, because LCRF release does not increase in response to increased CCK levels.
Regarding mitotic activity, high plasma levels of CCK directly stimulate proliferation of rodent pancreatic acinar cells via their surface CCK1 receptors [Povoski SP et al, 1994; Myer JR et al, 2014]. In humans, surface CCK receptors (mainly CCK2 receptors) are not involved in stimulating pancreatic functions; the secretory functions of human acinar cells are innervated mainly by vagal afferent nerves expressing CCK1 receptors [Dufresne M et al, 2006]. However, the vagal contribution to acinar cell proliferation is controversial. Oral ingestion of raw soya flour containing TIs has been reported to stimulate CCK release in humans [Calam J et al, 1987]. In addition, some epidemiological surveys suggest that long-term ingestion of TI-containing foods does not increase the risk of pancreatic cancer [Miller RV, 1978]. On the other hand, a strong relationship between pancreatic cancer and a history of subtotal gastrectomy [Mack TM et al, 1986], which induced a higher plasma CCK level in response to fat [Hopman WP et al, 1984], was reported.
Therefore, the present AOP supports a pathway from trypsin inhibition to tumor formation originating from pancreatic acinar cells in rodents. The relevance of these findings to humans seems low, although some evidence of a TI-induced increase in blood CCK levels suggests the need for case-by-case risk assessment of pancreatic cancer in humans.

Domain of applicability:
Trypsin
Trypsin is a pancreatic digestive enzyme that has been identified in many animals, including insects, fish, and mammals. The natural substrate of trypsin is generally any peptide that contains Lys or Arg. The active site of trypsin, which is composed of a catalytic triad, is fully conserved, with a similar three-dimensional structure among species, although there are species differences in the amino acid sequence of the enzyme [Baird Jr TT and Craik CS, 2013; Baird Jr TT, 2017]. TIs such as soybean flours and camostat suppress the activity of trypsin in animal species, including rats and humans [Savage GP and Morrison SC, 2003].
Monitor peptide and related peptides with trypsin inhibitory activity
Pancreatic soluble trypsin inhibitors (PSTIs) are found in the pancreatic juice of multiple mammalian species, including rodents and humans [Greene LJ et al, 1968; Pubols MH et al, 1974; Eddeland A and Ohlsson K, 1976; Kikuchi N et al, 1985]. Secreted PSTIs bind tightly to trypsin to protect against trypsin-induced self-injury in the pancreas and intestinal tracts [Voet D and Voet JG, 1995].
In rats, two types of PSTIs have been isolated: monitor peptide (MP, also known as PSTI-I) and PSTI-II [Tsuzuki S et al, 1991; Tsuzuki S et al, 1992]. Both are similar in amino acid sequence; however, the former directly stimulates CCK release from intestinal I cells via their surface MP receptors, whereas the latter does not [Yamanishi R et al, 1993]. Human PSTIs do not directly stimulate CCK release from intestinal mucosal cells [Miyasaka K et al, 1989].
Species differences in the mechanism of CCK release
Pancreatic exocrine secretion is controlled mainly by CCK released into the blood steam from intestinal mucosal I cells of the small intestine in response to the gastric contents transported to the intestine [Singer MV and Niebergall-Roth E, 2009; Rehfeld JF, 2017]. Peptides released from gastrointestinal digestion, along with fatty acids, are the main stimuli of CCK release involving several direct and indirect pathways [Caron J et al, 2017].
In humans and canines, amino acids and fatty acids in the gastric contents transported to the small intestine play a major role in stimulating CCK release, which regulates pancreatic exocrine secretion, but MP is not involved in exocrine regulation [Wang BJ and Cui ZJ, 2007].
In rats, however, different from other mammalian species, MP secreted by pancreatic acinar cells plays a major role in protein-stimulated CCK release [Iwai K et al, 1988; Fushiki T et al, 1989]. Ingestion of trypsin inhibitors increases the intestinal level of MP, especially in the intestines during fasting, causing a subsequent increase in the blood level of CCK. Increased levels of CCK stimulate pancreatic exocrine secretion of proteins including MP, which in turn further increases the release of CCK. This positive feedback response associated with MP secretion might lead to continuously elevated plasma levels of CCK [Liddle RA, 1995].
Species differences in CCKs
Several isoforms of CCK, including CCK-83, -58, -39, -33, -22, and -8, have been identified, and there are species differences in CCK isoforms (e.g., CCK-33, -22 and -58 are expressed in humans, CCK-58 in dogs, CCK-8, -33 and -58 in cats, CCK-22, -58, -3 and -8 in pigs, CCK-22 and -8 in rabbits, and CCK-58 in rats). All of these isoforms of CCK have a highly conserved region of amino acids, and all are ligands of CCK1 receptors [Wang BJ and Cui ZJ, 2007].
Species differences in pancreatic exocrine secretion
In rats, physiological plasma level of CCK stimulates pancreatic exocrine secretion and acinar cell growth directly via CCK1 receptors expressed on the cell surface, and exocrine secretion is also innervated by vagal afferent nerves expressing CCK1 receptors [Singer MV and Niebergall-Roth E, 2009; Pandiri AR, 2014]. Higher plasma levels of CCK may stimulate acinar cell proliferation only via surface CCK receptors but not by vagal nerve innervation [Yamamoto M et al, 2003].
On the other hand, human pancreatic acinar cells express CCK2 receptors, which are not involved in secretion nor proliferation, and exocrine secretion is regulated exclusively by innervation of vagal nerves expressing CCK1 receptors [Soudah HC et al, 1992; Beglinger C et al, 1992; Singer MV and Niebergall-Roth E, 2009], although there is some evidence of direct stimulation of exocrine secretion of human pancreatic acinar cells [Murphy JA et al, 2008].
Species differences in CCK receptors
Although the distribution of CCK receptors is different between humans and rodents, the structures of CCK1 receptors are highly conserved among mammalian species, and all CCK isoforms function as ligands of CCK1 receptors [Wang BJ and Cui ZJ, 2007].
In rats, CCK1 receptors are expressed in pancreatic acinar cells and sensory vagal afferent nerves, whereas in humans, CCK1 receptors are expressed in vagal afferent nerves but not pancreatic acinar cells. Acinar cells instead express CCK2 receptors; however, these CCK2 receptors are not involved in pancreatic exocrine secretion [Ji B et al, 2001; Dufresne M et al, 2006].
Risk of TI-induced tumor formation from pancreatic acinar cells in humans
The mode of action of TI-induced tumor formation from pancreatic acinar cells in rats is based on a persistent increase in the blood level of CCK, which is induced by an increased intestinal level of MP, resulting from positive regulation of pancreatic exocrine secretion and TI activity.
It was reported that raw soya flour increases CCK release in humans [Calam J et al, 1987]. In addition, the plasma CCK concentration was found to increase after oral administration of fat in patients after subtotal gastrectomy [Hopman WP et al, 1984], and a strong association between pancreatic cancer and a history of subtotal gastrectomy was demonstrated in these patients [Hopman WP et al, 1984].
Therefore, based on the findings from animal studies of persistently increased blood CCK levels accompanied by histopathologic changes in acinar cell proliferation, the tumor risk should be evaluated carefully in humans, despite the lower risk compared with rodents.

Essentiality of the key events:
MP:
Atropine-treated rats with diversion of pancreatic juice were infused with a mixture consisting of MP, purified trypsin, and various food proteins into the small intestine after intraluminal lavage, followed by examination of pancreatic exocrine secretion. Exocrine secretion was fully reconstructed by the constituent, suppressed in the absence of MP, and the treatment with an anti-MP antibody decreased this exocrine secretion [Fushiki T et al, 1989]. These results suggest that MP is an essential factor for regulating pancreatic exocrine secretion.
CCK:
CCK-deficient mice generated by gene targeting in embryonic stem cells showed no abnormalities in body weight or pancreatic weight or histopathology, but they showed protein-induced increases in pancreatic growth and proteolytic enzyme secretion, suggesting that other regulatory pathways are modified to compensate for the CCK deficiency [Lacourse KA et al, 1999]. The TI camostat increased pancreatic wet weight and protein and DNA levels in a time-dependent manner over a 10-day period in normal mice, but not in CCK-deficient mice [Tashiro M et al, 2004]. These results suggest that CCK is needed for TI-induced pancreatic hyperplasia.
CCK receptors:
In an experiment in which CCK1 receptor-deficient rats were fed a diet containing 0.1% TI (camostat, ONO-3403, or soybean TI) for 7 days, the CCK mRNA level increased without any change in the protein level in pancreatic juice in each TI treatment group. These results suggest that TI treatment enhances the release of CCK, and that CCK-induced secretion of pancreatic digestive enzymes is mediated by CCK1 receptors [Kawanami T et al, 1999].
Experiments using CCK1-receptor-deficient Otsuka Long-Evans Tokushima Fatty rats showed the following:
- The CCK1 receptor plays a role in the increased cell size associated with normal growth of the pancreas [Miyasaka K et al, 1996].
- The CCK1 receptor is not an absolute requirement for normal growth of the pancreas but is important for pancreatic regeneration [Miyasaka K et al, 1997].
- Absence of the CCK1 receptor did not affect the acute phase of pancreatitis but significantly retarded regeneration of pancreatic tissue [Miyasaka K, Ohta M et al, 1998].

Weight of evidence:
Biological Plausibility
KER | KEup-KEdown | Plausibility | Rationale supported by the literature
KER1 | Trypsin inhibition increases the luminal concentration of MP | Middle | In rodents, a certain level of monitor peptide (MP) is secreted from pancreatic acinar cells, even between meals or under fasting conditions. However, intestinal MP level is maintained at a low level because of its rapid degradation by trypsin and other proteases (or because of MP–trypsin complex formation, which decreases the level of luminal free MP) [Liddle RA, 1995; Miyasaka K and Funakoshi A, 1998]. After ingestion of trypsin inhibitor (TIs), the intestinal content of MP increases rapidly especially in the fasting state [Iwai K et al, 1988; Liddle RA, 1995]. In other species, trypsin-sensitive CCK-releasing peptide (luminal CCK-releasing factor, LCRF) is released from small intestinal mucosal cells [Owyang C, 1999]. TIs increase the luminal concentration of LCRF; however, the increase in LCRF is not as high compared with MP [Liddle RA, 1995].
KER2 | The increased luminal concentration of MP increases the blood CCK level | Strong | In rats, CCK release from I cells in the small intestinal mucosa is regulated by trypsin-sensitive MP [Miyasaka K et al, 1989; Cuber JC et al, 1990; Guan D et al, 1990]. In the empty intestine after dietary protein is digested, secreted MP forms complex with trypsin to be degraded, and luminal level of free MP is kept at low levels, during which CCK release is suppressed Once TIs are ingested, the intestinal concentration of free MP is increased due to trypsin–TI interactions [Liddle RA, 1995; Miyasaka K and Funakoshi A, 1998].Then, the increased MP directly stimulates I cells via their surface MP receptors to release CCK into the blood, leading to increased plasma CCK levels [Bouras EP, 1992; Cuber JC, 1990; Guan D, 1990]. The luminal MP level is further increased along with increased pancreatic exocrine secretion due to the increased plasma level of CCK via a positive feedback loop and trypsin inhibition [Liddle RA, 1995]. In other species including rats, TI increases the luminal level of trypsin-sensitive LCRF to stimulate CCK release, but the increase is transient due to the lack of the positive feedback loop between CCK and LCRF [Liddle RA, 1995].
KER3 | The increased blood CCK level stimulates exocrine secretion by pancreatic acinar cells | Strong | Pancreatic exocrine secretion is regulated by CCK released from CCK-producing I cells located in the small intestinal mucosa. CCK stimulates exocrine secretion from pancreatic acinar cells directly via surface CCK receptors and indirectly via vagal afferent nerves expressing CCK receptors in rats. However, in humans, pancreatic secretion is innervated by vagal afferent nerves [Pandiri AR, 2014]. Of the two types of CCK receptors (CCK1 and CCK2 receptors), the former show high affinity to CCK and the latter high affinity to both CCK and gastrin [Dufresne M et al, 2006]. In rats, CCK1 receptors are expressed on pancreatic acinar cells and vagal afferent nerves. On the other hand, in humans, CCK1 receptors are expressed on vagal afferent nerves but not on pancreatic acinar cells, on which CCK2 receptors are expressed instead. CCK2 receptors are not involved in acinar cell functions [Pandiri AR, 2014].
KER4 | The exocrine secretion induced by pancreatic acinar cells increases proliferation of pancreatic acinar cells | Strong | An increased plasma level of CCK directly induces proliferation of pancreatic acinar cells via surface CCK1 receptors, as well as exocrine secretion, in rats [Yanatori Y and Fujita T, 1976; Folsch UR et al, 1978; Longnecker DS, 1987; Povoski SP et al, 1994; Tashiro M et al, 2004]. However, the involvement of vagal afferent innervation in acinar cell proliferation under an increased blood level of CCK might be low in humans, but this is unclear [Chandra R and Liddle RA, 2009].
KER5 | The increased proliferation of pancreatic acinar cells leads to pancreatic acinar cell tumor formation | Strong | A sustained increase in acinar cell proliferation promotes tumor formation [McGuinness EE et al, 1985]. An increased blood CCK level is the main factor involved in sustained acinar cell proliferation, which promotes acinar cell tumor formation [Douglas BR et al, 1989].
Empirical Support
KER | Empirical support for KERs
MIE=>KE1：Trypsin inhibition increases the luminal concentration of MP | Empirical support for the MIE => KE1 is strong. Rationale： No study has demonstrated a direct relationship between trypsin inhibition and an increased luminal concentration of monitor peptide (MP). However, several studies have reported a relationship between trypsin inhibitor (TI) treatment and an increased plasma CCK level. Considering that MP directly stimulates CCK release from I cells in the small intestine in rodents, increased plasma CCK levels induced by TIs suggest increased luminal MP levels. The plasma CCK8 level in rats after 18-hour fasting was 0.31 ± 0.05 pM (mean ± SE) and increased to 6.2 ± 1.8 pM 7.5 minutes after feeding and increased to 10.3 ± 1.8 pM 15 minutes after intragastric instillation of a soybean trypsin inhibitor [Liddle RA et al, 1984]. Immediately after oral feeding of camostat at 400 mg/kg in rats, the plasma CCK level increased 10-fold above that in controls, reached a maximum after 90 min, remained elevated for more than 6 h, and then returned to control levels 24 h after administration of camostat [Goke B et al, 1986].
KE1 =>KE2: An increase in the luminal concentration of MP increases the blood CCK level | Empirical support for the KE1 => KE2 AO is strong. Rationale： MP at concentrations ranging from 3 x 10-12 to 3 x 10-8 M stimulated CCK release from isolated mucosal cells of the rat duodenum in a dose-dependent manner with highest level at 15 minutes after stimulation [Bouras EP et al, 1992]. MP at a concentration range of 2–12 µg/mL induced within a few minutes a dose-dependent transient increase in portal CCK-like immunoreactivity in isolated vascularly perfused rat duodenum/jejunum [Cuber JC et al, 1990]. In rats with biliary and pancreatic fistulas, duodenal infusion of MP at 0.9 µg/rat increased pancreatic secretion and the plasma CCK level [Miyasaka K et al, 1989]. Sorted CCK-positive rat intestinal mucosal cells stimulated with 30 nM MP increased the secretion of CCK in a time-dependent manner as soon as 5 min after the start of stimulation [Liddle RA et al, 1992].
KE2 =>KE3: An increase in the blood CCK level induces exocrine secretion by pancreatic acinar cells | Empirical support of the KE2 => KE3 is strong. Rationale： In rats, diversion of bile pancreatic juice induced more than ten-times increase in plasma concentration of CCK at the end of two hours and caused rapid and sustained increase in pancreatic protein secretion with more than two folds at 60 minutes of diversion compared with the basal levels [Li Y and Owyang C, 1994]. Repeated injections of cholecystokinin (CCK) at 130 IU s.c. for 3 weeks significantly increased the pancreatic content and secretion of amylase and trypsin during stimulation with 60 IU/kg-hour of CCK. Peak secretion rates of the enzymes were obtained 45 minutes after the start of the stimulation [Folsch UR et al, 1978]. CCK-mediated feedback control of pancreatic enzyme secretion is also observed in humans. Intraduodenal perfusion of phenylalanine at 10mM, 5mL/min induced a several times increase in the plasma level of CCK within 15 minutes and a four-times increase in one-hour pancreatic outputs of trypsin and chymotrypsin. Simultaneous intraduodenal perfusion of trypsin with phenylalanine lowered plasma CCK level at 24% and pancreatic output of chymotrypsin at 63% compared with the perfusion of phenylalanine alone. Moreover, intravenous infusion of CCK-8 at 20 and 40 ng/kg/h for 60 minutes showed a dose-dependent increase in pancreatic output of chymotrypsin [Owyang C et al, 1986].
KE3 =>KE4: Induction of exocrine secretion by pancreatic acinar cells increases proliferation of pancreatic acinar cells | Empirical support for the KE2 => KE3 is strong. Rationale： KE3/KE4: In rats fed 20, 40, and 100% RSF-containing diet for up to 36 weeks, pancreatic hypertrophy was found in all RSF-fed groups, and hyperplasia was found only in the 40 and 100% RSF-fed groups [Crass RA and Morgan RG, 1982]. KE3: Intraduodenal administration of 30 mg RSF increased the total amount of 1-hour pancreatic protein output at 2.2 ± 1.1 mg/h (mean ± SE) in rats in which bile and pancreatic juice were returned to the duodenum [Jordinson M et al, 1996]. KE4: In rats, administration of TIs in drinking water (“Trypsin soybean inhibitor” (Miles), 400mg/100mL) or injection of CCK (CCK-PZ or CCK-33,400 Ivy Dog unit) for 7 days increased acinar cell proliferation as well as acinar cell hypertrophy [Yanatori Y and Fujita T, 1976], and RSF feeding at libitum increased acinar cell proliferation from 7 to 28 days of treatment leading to hypertrophy and hyperplasia [Oates PS and Morgan RG, 1984]. These results show that trypsin inhibition-induced acinar cell proliferation (hyperplasia) developed at higher doses of RSF compared with those of pancreatic hypertrophy caused by increased secretion, or that pancreatic exocrine secretion and increased acinar cell proliferation were detected after 1 h and 7 days, respectively, after the start of TI or CCK treatment.
KE4 =>AO: Increased proliferation of pancreatic acinar cells induces pancreatic acinar cell tumors | Empirical support for the KE4 => AO is strong. Rationale： Rats were fed a diet containing 100 or 200 mg TI concentrates prepared from RSF or potato juice. KE4: After 28 days of feeding, both sources of TI induced pancreatic hypertrophy. AO: After 95 weeks of feeding, both TIs induced dose-related pancreatic changes in terms of nodular hyperplasia and acinar adenoma [Gumbmann MR et al, 1989]. Rats continuously fed a diet containing 5% or more RSF developed pancreatic micro/macroscopic nodules and stimulated azaserine-induced nodular hyperplasia and tumorigenesis, and those fed a diet containing 25, 50 and 100% RSF 2 days per week developed pancreatic macro/microscopic nodules, and 100% RSF-fed rats developed pancreatic cancer [McGuinness EE and Wormsley KG, 1986]. Rats fed a diet containing as little as 0.02% camostat 3 days per week developed pancreatic hypertrophy and hyperplasia [Lhoste EF et al, 1988]. F344 rats injected s.c. twice with azaserine at 30 mg/kg BW and treated with camostat at 200 mg/kg BW by gavage 5 days a week for 18 weeks developed azaserine-induced pancreatic preneoplastic lesions. In azaserie-treated Lewis rats, treatment with camostat in diet at 0.5 g/kg diet for 4 weeks and then 0.2 mg/kg diet 3 consecutive days per week for 8 or 16 weeks also promoted the growth of azaserine-induced neoplastic lesions [Lhoste EF et al, 1988].

Quantitative considerations:
KER1:
No study has shown a dose–response relationship between trypsin inhibition and the luminal concentration of MP in rodents. (further research is needed).
KER2:
MP at concentrations ranging from 3 x 10-12 to 3 x 10-8 M stimulated CCK release within 5 minutes from isolated mucosal cells from the rat duodenum in a dose-dependent manner [Bouras EP et al, 1992].
MP at a concentration range of 2–12 µg/mL induced a dose-dependent transient (within several minutes) increase in portal CCK-like immunoreactivity in isolated vascularly perfused rat duodeojejunum. MP at 36 µg/mL showed lower CCK release [Cuber JC et al, 1990].
KER3:
The effect of CCK on the stimulation of pancreatic secretion is dose dependent.
Intravenous infusion of CCK-8 at 20 and 40 pM/kg/hour or high affinity CCKR agonist CCK-JMV-189 at 22, 44 and 88 μg/kg/hour in rats induced dose-dependent increases in pancreatic protein secretion from 15 minutes of infusion [Li Y et al, 1997].
Physiological plasma CCK doses (up to ~10 pM) stimulate the vagal afferent pathway, whereas supraphysiological CCK doses stimulate intrapancreatic neurons and pancreatic acini to secret pancreatic protein [Owyang C, 1996].
KER4:
In rats injected subcutaneously with CCK at 7.5 or 30 Ivy dog units (IU) twice daily for 20 days, pancreatic wet weight and DNA content / 100g BW increased with a same manner compared with saline-treated rats, however, pancreatic output of amylase and trypsin in response to submaximal intravenous stimulation with CCK at 15 IU/kg/hour increased with dose-dependent manner [Folsch UR et al, 1978].
Rats were fed diets consisting of four concentrations of purified soybean TIs (93, 215, 337, and 577 mg/100 g diet) and three protein concentrations (10%, 20%, and 30%) and were then sacrificed at 3-month intervals starting at 6 months [Rackis JJ et al, 1985]. Trypsin and chymotrypsin activities per 100g BW, RNA and DNA contents of pancreas indicative of pancreatic hypertrophy and hyperplasia, respectively, were already increased in all of the TI and protein-fed animals after 6-month dosing, although pancreatic nodules were increased in number at 15 months of dosing or later at 215 mg TI/100 g diet or higher [Liener IE et al, 1985].
KER5:
Rats were fed diets consisting of four concentrations of purified soybean TIs (93, 215, 337, and 577 mg/100 g diet) and three protein concentrations (10%, 20%, and 30%) and were then sacrificed at 3-month intervals starting at 6 months [Rackis JJ et al, 1985]. RNA and DNA contents of pancreas indicative of pancreatic hypertrophy and hyperplasia, respectively, were already increased in all of the TI- and protein-fed animals after 6-month dosing. Pancreatic nodules were increased in number at 15 months of dosing or later and at 215 mg TI/100 g diet or higher[Liener IE et al, 1985].

Potential applications:
TBD

References:
1. Baird Jr TT, Craik CS: Trypsin. Academic Press, Cambridge, Massachusetts (pp)2594-2600,2013
2. Baird Jr TT: Trypsin. Elsevier,2017
3. Beglinger C, Hildebrand P, Adler G, Werth B, Luo H, Delco F, Gyr K: Postprandial control of gallbladder contraction and exocrine pancreatic secretion in man. Eur J Clin Invest 22:827-834,1992
4. Bouras EP, Misukonis MA, Liddle RA: Role of calcium in monitor peptide-stimulated cholecystokinin release from perfused intestinal cells. Am J Physiol 262:G791-6,1992
5. Calam J, Bojarski JC, Springer CJ: Raw soya-bean flour increases cholecystokinin release in man. Br J Nutr 58:175-179,1987
6. Caron J, Domenger D, Dhulster P, Ravallec R, Cudennec B: Protein digestion-derived peptides and the peripheral regulation of food intake. Front Endocrinol (Lausanne) 8:85,2017
7. Chandra R, Liddle RA: Neural and hormonal regulation of pancreatic secretion. Curr Opin Gastroenterol 25:441-446,2009
8. Crass RA, Morgan RG: The effect of long-term feeding of soya-bean flour diets on pancreatic growth in the rat. Br J Nutr 47:119-129,1982
9. Cuber JC, Bernard G, Fushiki T, Bernard C, Yamanishi R, Sugimoto E, Chayvialle JA: Luminal CCK-releasing factors in the isolated vascularly perfused rat duodenojejunum. Am J Physiol 259:G191-197,1990
10. Douglas BR, Woutersen RA, Jansen JB, de Jong AJ, Rovati LC, Lamers CB: Modulation by CR-1409 (lorglumide), a cholecystokinin receptor antagonist, of trypsin inhibitor-enhanced growth of azaserine-induced putative preneoplastic lesions in rat pancreas. Cancer Res 49:2438-2441,1989
11. Dufresne M, Seva C, Fourmy D: Cholecystokinin and gastrin receptors. Physiol Rev 86:805-847,2006
12. Eddeland A, Ohlsson K: Purification of canine pancreatic secretory trypsin inhibitor and interaction in vitro with complexes of trypsin-alpha-macroglobulin. Scand J Clin Lab Invest 36:815-820,1976
13. Folsch UR, Winckler K, Wormsley KG: Influence of repeated administration of cholecystokinin and secretin on the pancreas of the rat. Scand J Gastroenterol 13:663-671,1978
14. Fushiki T, Kajiura H, Fukuoka S, Kido K, Semba T, Iwai K: Evidence for an intraluminal mediator in rat pancreatic enzyme secretion: reconstitution of the pancreatic response with dietary protein, trypsin and the monitor peptide. J Nutr 119:622-627,1989
15. Goke B, Printz H, Koop I, Rausch U, Richter G, Arnold R, Adler G: Endogenous CCK release and pancreatic growth in rats after feeding a proteinase inhibitor (camostate). Pancreas 1:509-515,1986
16. Greene LJ, DiCarlo JJ, Sussman AJ, Bartelt DC: Two trypsin inhibitors from porcine pancreatic juice. J Biol Chem 243:1804-1815,1968
17. Guan D, Ohta H, Tawil T, Liddle RA, Green GM: CCK-releasing activity of rat intestinal secretion: effect of atropine and comparison with monitor peptide. Pancreas 5:677-684,1990
18. Gumbmann MR, Spangler WL, Dugan GM, Rackis JJ: Safety of trypsin inhibitors in the diet: effects on the rat pancreas of long-term feeding of soy flour and soy protein isolate. Adv Exp Med Biol 199:33-79,1986
19. Gumbmann MR, Dugan GM, Spangler WL, Baker EC, Rackis JJ: Pancreatic response in rats and mice to trypsin inhibitors from soy and potato after short- and long-term dietary exposure. J Nutr 119:1598-1609,1989
20. Herzig KH, Schon I, Tatemoto K, Ohe Y, Li Y, Folsch UR, Owyang C: Diazepam binding inhibitor is a potent cholecystokinin-releasing peptide in the intestine. Proc Natl Acad Sci U S A 93:7927-7932,1996
21. Hopman WP, Jansen JB, Lamers CB: Plasma cholecystokinin response to oral fat in patients with Billroth I and Billroth II gastrectomy. Ann Surg 199:276-280,1984
22. Iwai K, Fukuoka S, Fushiki T, Tsujikawa M, Hirose M, Tsunasawa S, Sakiyama F: Purification and sequencing of a trypsin-sensitive cholecystokinin-releasing peptide from rat pancreatic juice. Its homology with pancreatic secretory trypsin inhibitor. J Biol Chem 262:8956-8959,1987
23. Iwai K, Fushiki T, Fukuoka S: Pancreatic enzyme secretion mediated by novel peptide: monitor peptide hypothesis. Pancreas 3:720-728,1988
24. Ji B, Bi Y, Simeone D, Mortensen RM, Logsdon CD: Human pancreatic acinar cells lack functional responses to cholecystokinin and gastrin. Gastroenterology 121:1380-1390,2001
25. Jordinson M, Deprez PH, Playford RJ, Heal S, Freeman TC, Alison M, Calam J: Soybean lectin stimulates pancreatic exocrine secretion via CCK-A receptors in rats. Am J Physiol 270:G653-9,1996
26. Kawanami T, Suzuki S, Yoshida Y, Kanai S, Takata Y, Shimazoe T, Watanabe S, Funakoshi A, Miyasaka K: Different effects of trypsin inhibitors on intestinal gene expression of secretin and on pancreatic bicarbonate secretion in CCK-A-receptor-deficient rats. Jpn J Pharmacol 81:339-345,1999
27. Kikuchi N, Nagata K, Yoshida N, Ogawa M: The multiplicity of human pancreatic secretory trypsin inhibitor. J Biochem 98:687-694,1985
28. Lacourse KA, Swanberg LJ, Gillespie PJ, Rehfeld JF, Saunders TL, Samuelson LC: Pancreatic function in CCK-deficient mice: adaptation to dietary protein does not require CCK. Am J Physiol 276:G1302-1309,1999
29. Lhoste EF, Roebuck BD, Longnecker DS: Stimulation of the growth of azaserine-induced nodules in the rat pancreas by dietary camostate (FOY-305). Carcinogenesis 9:901-906,1988
30. Li Y, Owyang C: Endogenous cholecystokinin stimulates pancreatic enzyme secretion via vagal afferent pathway in rats. Gastroenterology 107:525-531,1994
31. Li Y, Hao Y, Owyang C: High-affinity CCK-A receptors on the vagus nerve mediate CCK-stimulated pancreatic secretion in rats. Am J Physiol 273:G679-85,1997
32. Li Y, Hao Y, Owyang C: Diazepam-binding inhibitor mediates feedback regulation of pancreatic secretion and postprandial release of cholecystokinin.. J Clin Invest 105:351-359,2000
33. Liddle RA, Goldfine ID, Williams JA: Bioassay of plasma cholecystokinin in rats: effects of food, trypsin inhibitor, and alcohol. Gastroenterology 87:542-549,1984
34. Liddle RA, Misukonis MA, Pacy L, Balber AE: Cholecystokinin cells purified by fluorescence-activated cell sorting respond to monitor peptide with an increase in intracellular calcium. Proc Natl Acad Sci U S A 89:5147-5151,1992
35. Liddle RA: Regulation of cholecystokinin secretion by intraluminal releasing factors. Am J Physiol 269:G319-27,1995
36. Liener IE, Nitsan Z, Srisangnam C, Rackis JJ, Gumbmann MR: The USDA trypsin inhibitor study. II. Timed related biochemical changes in the pancreas of rats. Qual Plant Foods Hum Nutr 35:243-257,1985
37. Longnecker DS: Interface between adaptive and neoplastic growth in the pancreas. Gut 28 Suppl:253-258,1987
38. Louie DS, May D, Miller P, Owyang C: Cholecystokinin mediates feedback regulation of pancreatic enzyme secretion in rats. Am J Physiol 250:G252-9,1986
39. Mack TM, Yu MC, Hanisch R, Henderson BE: Pancreas cancer and smoking, beverage consumption, and past medical history. J Natl Cancer Inst 76:49-60,1986
40. McGuinness EE, Morgan RG, Levison DA, Frape DL, Hopwood D, Wormsley KG: The effects of long-term feeding of soya flour on the rat pancreas. Scand J Gastroenterol 15:497-502,1980
41. McGuinness EE, Morgan RG, Wormsley KG: Effects of soybean flour on the pancreas of rats. Environ Health Perspect 56:205-212,1984
42. McGuinness EE, Morgan RG, Wormsley KG: Trophic effects on the pancreas of trypsin and bile salt deficiency in the small-intestinal lumen. Scand J Gastroenterol Suppl 112:64-67,1985
43. McGuinness EE, Wormsley KG: Effects of feeding partial and intermittent raw soya flour diets on the rat pancreas. Cancer Lett 32:73-81,1986
44. McGuinness EE, Morgan RG, Wormsley KG: Fate of pancreatic nodules induced by raw soya flour in rats. Gut 28 Suppl:207-212,1987
45. Miller RV: Epidemiology. Alan R. Liss, New York (pp) 39-57,1978
46. Miyasaka K, Nakamura R, Funakoshi A, Kitani K: Stimulatory effect of monitor peptide and human pancreatic secretory trypsin inhibitor on pancreatic secretion and cholecystokinin release in conscious rats. Pancreas 4:139-144,1989
47. Miyasaka K, Ohta M, Kanai S, Sato Y, Masuda M, Funakoshi A: Role of cholecystokinin (CCK)-A receptor for pancreatic growth after weaning: a study in a new rat model without gene expression of the CCK-A receptor. Pancreas 12:351-356,1996
48. Miyasaka K, Ohta M, Masuda M, Funakoshi A: Retardation of pancreatic regeneration after partial pancreatectomy in a strain of rats without CCK-A receptor gene expression. Pancreas 14:391-399,1997
49. Miyasaka K, Ohta M, Tateishi K, Jimi A, Funakoshi A: Role of cholecystokinin-A (CCK-A) receptor in pancreatic regeneration after pancreatic duct occlusion: a study in rats lacking CCK-A receptor gene expression. Pancreas 16:114-123,1998a
50. Miyasaka K, Funakoshi A: Luminal feedback regulation, monitor peptide, CCK-releasing peptide, and CCK receptors. Pancreas 16:277-283,1998b
51. Murphy JA, Criddle DN, Sherwood M, Chvanov M, Mukherjee R, McLaughlin E, Booth D, Gerasimenko JV, Raraty MG, Ghaneh P, Neoptolemos JP, Gerasimenko OV, Tepikin AV, Green GM, Reeve JR Jr, Petersen OH, Sutton R: Direct activation of cytosolic Ca2+ signaling and enzyme secretion by cholecystokinin in human pancreatic acinar cells.. Gastroenterology 135:632-641,2008
52. Myer JR, Romach EH, Elangbam CS: Species- and dose-specific pancreatic responses and progression in single- and repeat-dose studies with GI181771X: a novel cholecystokinin 1 receptor agonist in mice, rats, and monkeys.. Toxicol Pathol 42:260-274,2014
53. Oates PS, Morgan RG: Short-term effects of feeding raw soya flour on pancreatic cell turnover in the rat. Am J Physiol 247:G667-73,1984
54. Owyang C, Louie DS, Tatum D: Feedback regulation of pancreatic enzyme secretion. Suppression of cholecystokinin release by trypsin.. J Clin Invest 77:2042-2047,1986
55. Owyang C: Physiological mechanisms of cholecystokinin action on pancreatic secretion. Am J Physiol 271:G1-7,1996
56. Owyang C: Discovery of a cholecystokinin-releasing peptide: biochemical characterization and physiological implications. Chin J Physiol 42:113-120,1999
57. Pandiri AR: Overview of exocrine pancreatic pathobiology. Toxicol Pathol 42:207-216,2014
58. Povoski SP, Zhou W, Longnecker DS, Jensen RT, Mantey SA, Bell RH Jr: Stimulation of in vivo pancreatic growth in the rat is mediated specifically by way of cholecystokinin-A receptors. Gastroenterology 107:1135-1146,1994
59. Pubols MH, Bartelt DC, Greene LJ: Trypsin inhibitor from human pancreas and pancreatic juice. J Biol Chem 249:2235-2242,1974
60. Rackis JJ: Physiological properties of soybean trypsin inhibitors and their relationship to pancreatic hypertrophy and growth inhibition of rats. Fed Proc 24:1488-1493,1965
61. Rackis JJ, Gumbmann MR, Liener IE: The USDA trypsin inhibitor study. I. Background, objectives, and procedural details. Qual Plant Foods Hum Nutr 35:213-24,1985
62. Rehfeld JF: Cholecystokinin-from local gut hormone to ubiquitous messenger. Front Endocrinol (Lausanne) 8:47,2017
63. Savage GP, Morrison SC: Trypsin inhibitors. Elsevier (pp) 5878-5884,2003
64. Singer MV, Niebergall-Roth E: Secretion from acinar cells of the exocrine pancreas: role of enteropancreatic reflexes and cholecystokinin. Cell Biol Int 33:1-9,2009
65. Soudah HC, Lu Y, Hasler WL, Owyang C: Cholecystokinin at physiological levels evokes pancreatic enzyme secretion via a cholinergic pathway. Am J Physiol 263:G102-107,1992
66. Spannagel AW, Green GM, Guan D, Liddle RA, Faull K, Reeve JR Jr: Purification and characterization of a luminal cholecystokinin-releasing factor from rat intestinal secretion. Proc Natl Acad Sci U S A 93:4415-4420,1996
67. Tarasova N, Spannagel AW, Green GM, Gomez G, Reed JT, Thompson JC, Hellmich MR, Reeve JR Jr, Liddle RA, Greeley GH Jr: Distribution and localization of a novel cholecystokinin-releasing factor in the rat gastrointestinal tract. Endocrinology 138:5550-5554,1997
68. Tashiro M, Samuelson LC, Liddle RA, Williams JA: Calcineurin mediates pancreatic growth in protease inhibitor-treated mice. Am J Physiol Gastrointest Liver Physiol 286:G784-790,2004
69. Tsuzuki S, Fushiki T, Kondo A, Murayama H, Sugimoto E: Effect of a high-protein diet on the gene expression of a trypsin-sensitive, cholecystokinin-releasing peptide (monitor peptide) in the pancreas. Eur J Biochem 199:245-252,1991
70. Tsuzuki S, Kondo A, Fushiki T, Sugimoto E: Monitor peptide gene expression is increased by exogenous CCK in the rat pancreas and in a rat pancreatic acinar cell line (AR4-2J). FEBS Lett 307:386-388,1992
71. Tsuzuki S, Miura Y, Fushiki T, Oomori T, Satoh T, Natori Y, Sugimoto E: Molecular cloning and characterization of genes encoding rat pancreatic cholecystokinin (CCK)-releasing peptide (monitor peptide) and pancreatic secretory trypsin inhibitor (PSTI). Biochim Biophys Acta 1132:199-202,1992
72. Voet D, Voet JG: Biochemistry (2nd ed.). John Wiley & Sons (pp) 396-400,1995
73. Wang BJ, Cui ZJ: How does cholecystokinin stimulate exocrine pancreatic secretion? From birds, rodents, to humans. Am J Physiol Regul Integr Comp Physiol 292:R666-78,2007
74. Wang Y, Prpic V, Green GM, Reeve JR Jr, Liddle RA: Luminal CCK-releasing factor stimulates CCK release from human intestinal endocrine and STC-1 cells. Am J Physiol Gastrointest Liver Physiol 282:G16-22,2002
75. Watanapa P, Williamson RC: Experimental pancreatic hyperplasia and neoplasia: effects of dietary and surgical manipulation. Br J Cancer 67:877-884,1993
76. Woutersen RA, van Garderen-Hoetmer A, Lamers CB, Scherer E: Early indicators of exocrine pancreas carcinogenesis produced by non-genotoxic agents. Mutat Res 248:291-302,1991
77. Yamamoto M, Otani M, Jia DM, Fukumitsu K, Yoshikawa H, Akiyama T, Otsuki M: Differential mechanism and site of action of CCK on the pancreatic secretion and growth in rats. Am J Physiol Gastrointest Liver Physiol 285:G681-687,2003
78. Yamanishi R, Kotera J, Fushiki T, Soneda T, Iwanaga T, Sugimoto E: Characteristic and localization of the monitor peptide receptor. Biosci Biotechnol Biochem 57:1153-1156,1993
79. Yanatori Y, Fujita T: Hypertrophy and hyperplasia in the endocrine and exocrine pancreas of rats fed soybean trypsin inhibitor or repeatedly injected with pancreozymin. Arch Histol Jpn 39:67-78,1976